Organism: Aspergillus terreus NIH2624
Core enzymes: NR-PKS

Genes, in cluster order
- gedA (ATEG_08449; EAU31622.1; 486 aa, -): methyltransferase GedA
- gedB (ATEG_08450; EAU31623.1; 320 aa, -): metallo-beta-lactamase-like thioesterase GedB
- gedC (ATEG_08451; EAU31624.1; 1771 aa, +): polyketide synthase GedC
- gedD (ATEG_08452; EAU31625.1; 451 aa, +): transcriptional coactivator GedD
- gedR (ATEG_08453; EAU31626.1; 363 aa, +): transcription factor GedR
- gedE (ATEG_08454; EAU31627.1; 226 aa, -): glutathione S-transferase GedE
- gedF (ATEG_08455; EAU31628.1; 264 aa, -): short-chain dehydrogenase/reductase GedF
- gedG (ATEG_08456; EAU31629.1; 320 aa, -): methyltransferase GedG
- gedH (150 aa, -): anthrone oxygenase GedH
- gedI (ATEG_08457; EAU31630.1; 142 aa, +): decarboxylase GedI
- gedJ (ATEG_08458; EAU31631.1; 605 aa, +): laccase GedJ
- gedK (ATEG_08459; EAU31632.1; 446 aa, +): dioxygenase GedK
- gedL (ATEG_08460; EAU31633.1; 500 aa, +): FAD-dependent halogenase GedL

References: PMID 24009710, doi:10.1371/journal.pone.0072871

The cluster makes geodin (FunBGCs FBGC00247).